A KEGG ortholog group

Functional classification
  KEGG Orthology (KO) > Brite Hierarchies > Protein families: metabolism > Protein kinases
  Enzymes > 2. Transferases > 2.7  Transferring phosphorus-containing groups > 2.7.12  Dual-specificity kinases (those acting on Ser/Thr and Tyr residues) > 2.7.12.1  dual-specificity kinase
  Protein kinases > Serine/threonine kinases: TKL group > LISK family [OT]

The ortholog described above: testis-specific kinase 2
KEGG ortholog K08842
Symbol: TESK2
EC: 2.7.12.1

Genes in model organisms
  Homo sapiens (human): TESK2
  Mus musculus (house mouse): Tesk2
  Rattus norvegicus (rat): Tesk2
  Danio rerio (zebrafish): tesk2
